MNXR135440: poly[(R)-3-hydroxybutyrate] hydrolase

Reaction: [(3R)-hydroxybutanoate]n = H2O
Not balanced or not checked.
EC numbers: 3.1.1.75 (poly(3-hydroxybutyrate) depolymerase)

The same reaction in each source database:
- ModelSEED rxn06974 (poly[(R)-3-hydroxybutyrate] hydrolase; R05797): H2O = Poly[(R)-3-hydroxybutanoate]x
